Organism: Arabidopsis thaliana
Source: PlantGSEA

Genes (369):
ABCB12, ABCG11, ABCG37, ABO3, ABR1, ACO2, ADR1-L2, AGAL1, AGL33, AGL53, AGO3, AGP6, AGT3, AIR1, ALDH2C4, AMT1;3, AMT2, AOX1D, APS4, ARD3, ARFA1B, ASG7, AT1G01640, AT1G01725, AT1G03890,
AT1G05060, AT1G05080, AT1G07120, AT1G07170, AT1G08050, AT1G09050, AT1G09310, AT1G09460, AT1G13480, AT1G13520, AT1G16260, AT1G18270, AT1G19400, AT1G19530, AT1G21680, AT1G23120, AT1G26790, AT1G26970, AT1G27060, AT1G27170, AT1G28100, AT1G29100, AT1G29670, AT1G30720, AT1G30750,
AT1G30760, AT1G33430, AT1G34050, AT1G36640, AT1G49030, AT1G51440, AT1G51620, AT1G51790, AT1G52130, AT1G52200, AT1G53620, AT1G55790, AT1G56220, AT1G60110, AT1G61230, AT1G61590, AT1G62290, AT1G63750, AT1G67150, AT1G69900, AT1G71140, AT1G72200, AT1G74460, AT2G01360, AT2G05580,
AT2G14510, AT2G15010, AT2G15960, AT2G17710, AT2G23270, AT2G28570, AT2G28690, AT2G28780, AT2G28960, AT2G28970, AT2G29600, AT2G32240, AT2G33830, AT2G35280, AT2G36320, AT2G37750, AT2G38830, AT2G39400, AT2G43590, AT2G43610, AT2G44370, AT2G44380, AT2G45180, AT2G47050, AT3G02620,
AT3G03670, AT3G06990, AT3G07600, AT3G07720, AT3G13610, AT3G15910, AT3G19410, AT3G22800, AT3G23190, AT3G26800, AT3G29340, AT3G42060, AT3G42140, AT3G43280, AT3G44170, AT3G46190, AT3G46270, AT3G47250, AT3G47480, AT3G48020, AT3G50170, AT3G54040, AT3G54940, AT3G56060, AT3G57380,
AT3G59480, AT3G60420, AT3G61390, AT3G63380, AT4G01600, AT4G05070, AT4G07820, AT4G08380, AT4G09110, AT4G10420, AT4G10500, AT4G10510, AT4G12290, AT4G14360, AT4G15270, AT4G15610, AT4G16150, AT4G16260, AT4G16920, AT4G17660, AT4G17740, AT4G19390, AT4G23880, AT4G25090, AT4G25170,
AT4G27300, AT4G27450, AT4G27850, AT4G28240, AT4G29550, AT4G34300, AT4G37530, AT4G38540, AT4G40070, AT5G02650, AT5G03060, AT5G03230, AT5G05250, AT5G06980, AT5G07490, AT5G07770, AT5G09280, AT5G11360, AT5G11370, AT5G15120, AT5G16110, AT5G16880, AT5G20740, AT5G24210, AT5G24230,
AT5G24640, AT5G35660, AT5G35690, AT5G36230, AT5G38100, AT5G38200, AT5G38850, AT5G39580, AT5G39670, AT5G40450, AT5G42010, AT5G42150, AT5G42830, AT5G43210, AT5G43520, AT5G43550, AT5G43770, AT5G44310, AT5G45180, AT5G45470, AT5G45490, AT5G45500, AT5G46090, AT5G48430, AT5G49780,
AT5G51160, AT5G52720, AT5G54620, AT5G55010, AT5G55890, AT5G56100, AT5G57655, AT5G59080, AT5G59680, AT5G59700, AT5G60760, AT5G63020, AT5G65980, ATG8E, ATL8, ATPMEPCRD, AZI1, BBX17, BGLU46, bHLH11, BRU6, BRX, BT1, bZIP, bZIP1,
bZIP58, CA2, CCOAMT, CCS, CDEF1, CER2, CHI, CHIA, CIPK9, COPT2, CP1, CPK27, CRR6, CRU2, CYP71A20, CYP71B7, CYP72A14, CYP735A2, CYP81F2, CYP82C2, DIN2, DMR6, EBP, EDA39, ENT4,
EXL3, EXO70E2, EXO70H2, FLA5, FRA8, FRO2, GA3OX4, GER2, GH9B15, GLP4, GLR1.3, GLYI4, GRF6, GRP-3, GRP23, GSR2, GSTF2, GUS1, HBI1, HIR2, HK1, IAR1, IDD16, IRT1, KCS6,
KING1, LBD18, LEA18, LEC1, LHT1, LOG5, LTP2, MC2, MEA, MES12, MGL, MGT10, MLS, MPK11, MUR1, MYB105, MYB120, MYB30, NAC016, NAC095, NAC1, NAC6, NAMT1, NANA, NF-YA2,
NF-YB6, NIT2, NRAMP1, NRPE7, NRT1.5, OFP2, OPT3, OSM34, PAO4, PBS3, PEN3, PERK3, PFA-DSP2, PHT1;2, PLA2A, PLL4, PP2-A1, PP2-A8, PP2-B11, PRA1.F4, PSK2, PYL6, RALFL31, RHS17, RLK902,
RLP2, SAG20, SBT4.12, SESA2, SIP3, SIS, sks9, SOM, SOS3, SPP1, SUFE2, SUMO3, SUP, SWEET11, SWEET12, SWEET7, TCH3, TDT, TGA1, TLP1, TPS04, TPS9, TRI, TUA1, Tudor1,
UCC2, UCN, UGE1, UGT73C7, UGT74F2, UGT76B1, UMAMIT33, UMAMIT36, UPI, VIP1, VSR7, WAK2, WES1, WNK7, WRKY61, WRKY70, ZAR1, ZFP4, ZIP9

Gene set: MA_ROOT_LIGHT_DN
Light down-regulated in Root (TableS7 PubmedID:15888681)
Collection: Literature
